An enzyme

Name of this enzyme: Transferred to 7.5.2.1
EC 3.6.3.19
Class: Hydrolases > Acting on acid anhydrides > Acting on acid anhydrides to catalyse transmembrane movement of substances

Comment:
* Transferred entry: maltose-transporting ATPase. Now EC 7.5.2.1, ABC-type maltose transporter

History:
* EC 3.6.3.19 created 2000, deleted 2018
